MNXR135516: reaction in the MetaNetX namespace

Reaction: NADH (MNXM10) + 3,5,7,9,11,13,15,17,19-Nonaoxo-eicosanoyl-[acp] (MNXM29237) = 9-Hydroxy-3,5,7,11,13,15,17,19-nonaoxo-eicosanoyl-[acp] (MNXM26666) + NAD(+) (MNXM8)
Not balanced or not checked.
Compounds:
- NADH (MNXM10; chebi:57945), C21H27N7O14P2, charge -2, SMILES NC(=O)C1=CN([C@@H]2O[C@H](COP(=O)([O-])OP(=O)([O-])OC[C@H]3O[C@@H](N4C=NC5=C4N=CN=C5N)[C@H](O)[C@@H]3O)[C@@H](O)[C@H]2O)C=CC1
- 3,5,7,9,11,13,15,17,19-Nonaoxo-eicosanoyl-[acp] (MNXM29237; chebi:31095), C20H21O10S*, charge 0, SMILES [*]SC(=O)CC(=O)CC(=O)CC(=O)CC(=O)CC(=O)CC(=O)CC(=O)CC(=O)CC(C)=O
- 9-Hydroxy-3,5,7,11,13,15,17,19-nonaoxo-eicosanoyl-[acp] (MNXM26666; chebi:31148), C20H23O10S*, charge 0, SMILES [*]SC(=O)CC(=O)CC(=O)CC(=O)CC(O)CC(=O)CC(=O)CC(=O)CC(=O)CC(C)=O
- NAD(+) (MNXM8; chebi:57540), C21H26N7O14P2, charge -1, SMILES NC(=O)C1=CC=C[N+]([C@@H]2O[C@H](COP(=O)([O-])OP(=O)([O-])OC[C@H]3O[C@@H](N4C=NC5=C4N=CN=C5N)[C@H](O)[C@@H]3O)[C@@H](O)[C@H]2O)=C1

The same reaction in each source database:
- ModelSEED rxn07136: NADH + H+ + 3,5,7,9,11,13,15,17,19-Nonaoxo-eicosanoyl-[acp] = NAD + 9-Hydroxy-3,5,7,11,13,15,17,19-nonaoxo-eicosanoyl-[acp]
